Organism: Homo sapiens
Modification: polyubiquitination

Substrates and sites (the sources may list a subunit or partner of the modifying enzyme):
- CAV1: Lys39 [SIGNOR; PMID 28593998]

Enzyme: ZNRF1
Protein name: E3 ubiquitin-protein ligase ZNRF1